RNA 3'-terminal-phosphate cyclase (GTP)
Rhea reaction RHEA:13969

Enzyme classification: EC 6.5.1.5, RNA 3'-terminal-phosphate cyclase (GTP)
Equation: a 3'-end 3'-phospho-ribonucleotide-RNA + GTP = a 3'-end 2',3'-cyclophospho-ribonucleotide-RNA + GMP + diphosphate
Participants:
- a 3'-end 3'-phospho-ribonucleotide-RNA: GENERIC:10463; reactive part a 3'-terminal ribonucleotide 3'-phosphate residue (CHEBI:83062)
- GTP [GTP(4−)]: CHEBI:37565; formula C10H12N5O14P3, charge -4; SMILES Nc1nc2c(ncn2[C@@H]2O[C@H](COP(=O)([O-])OP(=O)([O-])OP(=O)([O-])[O-])[C@@H](O)[C@H]2O)c(=O)[nH]1
- a 3'-end 2',3'-cyclophospho-ribonucleotide-RNA: GENERIC:10464; reactive part a 3'-terminal ribonucleotide 2',3'-cyclic phosphate residue (CHEBI:83064)
- GMP [guanosine 5'-monophosphate(2−)]: CHEBI:58115; formula C10H12N5O8P, charge -2; SMILES Nc1nc2c(ncn2[C@@H]2O[C@H](COP(=O)([O-])[O-])[C@@H](O)[C@H]2O)c(=O)[nH]1
- diphosphate [diphosphate(3−)]: CHEBI:33019; formula HO7P2, charge -3; SMILES O=P([O-])([O-])OP(=O)([O-])O
Reaction SMILES (left to right): *[C@@H]1O[C@H](COP(*)(=O)[O-])[C@@H](OP(=O)([O-])[O-])[C@H]1O.NC1=NC2=C(N=CN2[C@@H]2O[C@H](COP(=O)([O-])OP(=O)([O-])OP(=O)([O-])[O-])[C@@H](O)[C@H]2O)C(=O)N1>>*[C@@H]1O[C@H](COP(*)(=O)[O-])[C@H]2OP(=O)([O-])O[C@H]21.NC1=NC2=C(N=CN2[C@@H]2O[C@H](COP(=O)([O-])[O-])[C@@H](O)[C@H]2O)C(=O)N1.O=P([O-])([O-])OP(=O)([O-])O
Status: approved, chemically balanced.
Cross-references: MetaCyc RXN-14708; KEGG R10537

Enzymes curated in Swiss-Prot (1 proteins, 1 organisms):
- Pyrococcus furiosus (strain ATCC 43587 / DSM 3638 / JCM 8422 / Vc1): rtc, RNA 3'-terminal phosphate cyclase (Q8U0N7; experimental; PMID:22074260)

Literature: PMID:22074260
